Organism: Homo sapiens

Regulation collected from pathway and interaction resources:
1. Signalling regulators without a cited paper, each activates [this gene product]: CDC42BPA, PPP1R12A, ROCK1, ROCK2 [Wang]
2. MYOD1 (Myoblast determination protein 1) induces transcription of [this gene product] [ExTRI, GEREDB, SIGNOR; PMID 17111365, 1939278]
3. NFATC1 (Nuclear factor of activated T-cells, cytoplasmic 1) induces transcription of [this gene product] [ExTRI, GEREDB, SIGNOR; PMID 15247427, 17111365]
4. TEAD1 (Transcriptional enhancer factor TEF-1) induces transcription of [this gene product] [ExTRI, NTNU.Curated; PMID 10998641, 8253797]
5. TEF (Thyrotroph embryonic factor) induces transcription of [this gene product] [ExTRI, ORegAnno, PAZAR, DoRothEA confidence D; PMID 23852730, 15933209]
6. E2F4 (Transcription factor E2F4) regulates transcription of [this gene product] [HTRIdb; PMID 17531812]
7. MEF2D (Myocyte-specific enhancer factor 2D) induces transcription of [this gene product] [ExTRI, GEREDB, SIGNOR; PMID 17111365]
8. SOX6 (Transcription factor SOX-6) represses transcription of [this gene product] [ExTRI, NTNU.Curated; PMID 17584907]
9. Binding partners, no direction known: MYBPC3 [HINT, Wang; PMID 23980194, 30623132, 37914935]; MYL3 [HINT, Wang; PMID 28606303, 37258552, 37914935]; TEAD1 [HINT, HPRD; PMID 12861002, 8253797]

Intercellular roles and location: extracellular, intracellular

Target: MYH7
Identifier: P12883
Protein name: Myosin-7